MNXR172156: alcohol dehydrogenase (nicotinoprotein)

Reaction: 3-Methylheptan-4-one + 4-(hydroxylamino)-N,N-dimethylaniline = N,N-dimethyl-4-nitrosoaniline + 3-Methylheptan-4-ol
Mass and charge balanced.
Compounds:
- 3-Methylheptan-4-one (MNXM100620; chebi:195862), C8H16O, charge 0, SMILES CCCC(=O)C(C)CC
- 4-(hydroxylamino)-N,N-dimethylaniline (MNXM2616; chebi:59991), C8H12N2O, charge 0, SMILES CN(C)C1=CC=C(NO)C=C1
- N,N-dimethyl-4-nitrosoaniline (MNXM2697; chebi:59990), C8H10N2O, charge 0, SMILES CN(C)C1=CC=C(N=O)C=C1
- 3-Methylheptan-4-ol (MNXM819681; sabiorkM:30064), C8H18O, charge 0, SMILES CCCC(O)C(C)CC
EC numbers: 1.1.99.36 (alcohol dehydrogenase (nicotinoprotein))

The same reaction in each source database:
- SABIO-RK 14266: N,N-Dimethyl-4-nitrosoaniline + 3-Methylheptan-4-ol = 4-(Hydroxylamino)-N,N-dimethylaniline + 3-Methylheptan-4-one
